# peroxisome proliferator-activated receptor delta
KEGG ortholog K04504
Symbol: NR1C2, PPARD

## Pathways
PPAR signaling pathway (map03320)
Efferocytosis (map04148)
Wnt signaling pathway (map04310)
Pathways in cancer (map05200)
Acute myeloid leukemia (map05221)

## Functional classification
KEGG Orthology (KO) > Brite Hierarchies > Protein families: genetic information processing > Transcription factors
KEGG Orthology (KO) > Brite Hierarchies > Protein families: signaling and cellular processes > Nuclear receptors
Transcription factors > Eukaryotic type > Zinc finger > Cys4 thyroid hormone receptor-like
Nuclear receptors > 1. Thyroid hormone like > 1C. Peroxisome proliferator-activated receptor (PPAR)

## Genes in model organisms
Homo sapiens (human): PPARD
Mus musculus (house mouse): Ppard
Rattus norvegicus (rat): Ppard
Danio rerio (zebrafish): pparda, ppardb

## References
van der Veen JN et al. Reduced cholesterol absorption upon PPARdelta activation coincides with decreased intestinal expression of NPC1L1. J Lipid Res 46:526-34 (2005) doi:10.1194/jlr.M400400-JLR200
